EC 2.4.1.389: solabiose phosphorylase (BRENDA)

Saburi, W.; Nihira, T.; Nakai, H.; Kitaoka, M.; Mori, H. Discovery of solabiose phosphorylase and its application for enzymatic synthesis of solabiose from sucrose and lactose (2022), Sci. Rep., 12, 259 .
Organisms: Paenibacillus borealis
Protein: PBOR_28850 (A0A089LI24)
Natural substrates and products: D-galactose + alpha-D-glucose 1-phosphate <=> solabiose + phosphate; solabiose + phosphate <=> D-galactose + alpha-D-glucose 1-phosphate
KM: 1.53 mM for phosphate (pH 6.5, 30°C); 2.26 mM for solabiose (pH 6.5, 30°C); 4.27 mM for alpha-D-glucose 1-phosphate (pH 6.5, 30°C); 7.35 mM for D-galactose (pH 6.5, 30°C)
kcat: 3.23 s-1 for D-galactose (pH 6.5, 30°C); 9.14 s-1 for solabiose (pH 6.5, 30°C); 14.5 s-1 for alpha-D-glucose 1-phosphate (pH 6.5, 30°C)
Function: evolution (enzyme belongs to glycoside hydrolase family 94); metabolism (sequential bi-bi mechanism involving the formation of a ternary complex); physiological function (enzyme specifically utilizes D-galactose as an acceptor and produces solabiose, i.e. beta-D-Glcp-(1->3)-D-Gal)
Subunits: x * 82000, SDS-PAGE, x * 85900, calculated from sequence
pH optimum: 7.6 (phosphorolysis of solabiose); 7.8 (synthesis of solabiose)
Temperature optimum: 30 °C (assay at)
Temperature range: 25 °C (more than 85% of the original activity below)
Application: synthesis (production of solabiose from lactose and sucrose. Lactose is hydrolyzed to D-galactose and D-glucose by beta-galactosidase. Phosphorolysis of sucrose and synthesis of solabiose are then coupled by adding sucrose, sucrose phosphorylase, and enzyme PBOR_28850 to the reaction mixture. Using 210 mmol lactose and 280 mmol sucrose, 207 mmol of solabiose is produced. Yeast treatment degrades the remaining monosaccharides and sucrose without reducing solabiose. Solabiose with a purity of 93.7% is obtained without any chromatographic procedures)
Names used: PBOR_28850